Reaction: N-Acetyl-2-aminophenol (MNXM1099769) + CoA (MNXM727276) = 2-aminophenol (MNXM1100) + acetyl-CoA (MNXM1104266)
Not balanced or not checked.

The same reaction in each source database:
- SABIO-RK: Acetyl-CoA + 2-Aminophenol = Coenzyme A + N-Acetyl-2-aminophenol

Names: N-hydroxyarylamine O-acetyltransferase
EC numbers: 2.3.1.118 (N-hydroxyarylamine O-acetyltransferase)
Source identifiers: SABIO-RK 14456
MetaNetX MNXR172319
